Organism: Severe acute respiratory syndrome coronavirus 2
Assembly: Homodimer

Components:
1. rep processed chain (Replicase polyprotein 1ab, UniProt P0DTD1-PRO_0000449623), 2 copies

Disease: Severe acute respiratory syndrome (SARS) [EFO:0000694]: A viral respiratory infection caused by the SARS coronavirus. It is transmitted through close person-to-person contact. It is manifested with high fever, headache, dry cough and myalgias. It may progress to pneumonia and cause death.
EC: 3.4.22
Reactome: R-COV-9694407
PDB structures: 7mrr, 6xhu, 7aku, 6xbh, 7nuk, 7n6n, 7nt1, 7n5z, 7djr, 7ntv, 7joy, 7d3i, 7jp1, 6xa4, 6xch, 7khp, 7b83, 7ldx, 7los, 7cbt, 7c6s, 7kyu, 7nt2, 7kph, 7c6u, 7jun, 6m2n, 6m2q, 7k0e, 7k0h, 7lcs, 7lct, 7aeh, 7lco, 7ein, 7ldl, 7aeg, 7nw2, 7k0g, 6xr3, 7com, 6zrt, 6zru, 7jfq, 7c7p, 5rft, 5rf7, 5rfu, 5rez, 5rfy, 5rea, 5rfl, 6yb7, 6w63, 7c2q, 6lze, 6w79, 5r7y, 5r7z, 5r80, 5r81, 5r82, 5r83, 5r84, 6lu7, 6m03, 6y2e, 6y2f, 6y2g, 6y84, 6m0k, 6ynq, 7bqy, 6xqu, 6xqs, 6xqt, 6xoa, 6xmk, 6xhn, 6xho, 6xg2, 6xfn, 7c8u, 6xbg, 7c8r, 6xb1, 6z2e, 6xbi, 6xb0, 7c8t, 6xb2, 6xhl, 6xkh, 6xhm, 6xkf, 6wqf, 6wnp, 7buy, 6wtj, 6yvf, 6wtm, 6wtk, 6wtt, 7nev, 7jr3, 7jr4, 7l0d, 7brp, 7bro, 7d1m, 7c2y, 7jvz, 7cx9, 7jyc, 7ju7, 7kvl, 7kvr, 7kfi, 7cwb, 7cwc, 7k6d, 7k6e, 7d1o, 7k40, 7jkv, 7k3t, 7kx5, 7aol, 7ar6, 7arf, 7ax6, 7aqj, 7avd, 7ar5, 7af0, 7ans, 7ap6, 7aqi, 7aph, 7alh, 7a1u, 7aww, 7aga, 7aha, 7ali, 7axo, 7adw, 7ak4, 7amj, 7awu, 7awr, 7ay7, 7axm, 7aws, 7lfe, 7lfp, 7l5d, 7dpu, 7mhh, 7mhl, 7mhp, 7dpp, 7mhm, 7mhi, 7mho, 7mng, 7mhj, 7mhk, 7mpb, 7dpv, 7mhf, 7mhg, 7mhq, 7mhn, 7lb7, 7lkw, 7lkt, 7lku, 7lkr, 7lkx, 7lkv, 7lks, 7jpy, 7jq5, 7jq2, 7jq1, 7jq0, 7jpz, 7jq3, 7jq4, 7b3e, 7k0f, 7lyh, 7jt7, 7jw8, 7jt0, 7jsu, 7bb2, 7bfb, 7bgp, 7be7, 7l12, 7lke, 7lkd, 7ng3, 7mbg, 7ng6, 7ca8, 7nf5, 5sab, 5sa9, 7bak, 7mbi, 7fay, 7n44, 7faz, 7s3k, 7s3s, 7s4b, 7rn1, 7rbz, 7rc0, 7nts, 7l8i, 7l8j, 7l11, 7l10, 7aqe, 7l13, 7l14, 7jst, 7ltj, 7nby, 7nbr, 7nbs, 7m04, 7lzx, 7m01, 7m02, 7lzz, 7m00, 7lzw, 7lzt, 7lzu, 7jp0, 7lzy, 7m03, 7lzv, 7cam, 7cb7, 7nt3, 7d64, 7lyi, 7luz, 7bal, 7baj, 7r7h, 7eo8, 7si9, 7lmg, 7lmi, 7lmd, 7lmh, 7lme, 7lmj, 7lmf, 7mgs, 7n8c, 7cuu, 7mgr, 7n89, 7e19, 7e18, 7m8x, 7m8y, 7m8p, 7m8n, 7m90, 7m8z, 7m8m, 7m91, 7m8o, 7dk1
Evidence: physical interaction evidence used in manual assertion (ECO:0000353); intact:EBI-25498032
References: PMID 32272481, PMID 32015508, PMID 31987001, PMID 32321856

Complex: SARS-CoV-2 main protease complex
Complex Portal accession: CPX-5685
Also called: 3C-like protease complex; 3CLpro complex

The 3C-like protease of the SARS-CoV-2 coronavirus required for processing the polyproteins that are translated from the viral RNA. Cleaves at 11 cleavage sites on the large polyprotein 1ab (P0DTD1); the recognition sequence at most sites is [ILMVF]-Q-|-[SGACN].

Properties: Specific enzymatic cleavages in vivo by its own proteases yield mature proteins. 3C-like and Papain-like (nsp3, PRO_0000449621) proteases are autocatalytically processed.

Gene Ontology: endopeptidase activity (GO:0004175); endopeptidase complex (GO:1905369); protein processing (GO:0016485); viral RNA genome replication (GO:0039694)